Protein: CTNND1 (catenin delta 1)
Species: Homo sapiens
Database: PhosphoSitePlus regulatory sites
Protein type: Actin-binding; Adaptor/scaffold; Cell adhesion; G protein regulator, misc.; Motility/polarity/chemotaxis
UniProt: O60716

Modified sites with a known effect (14):
- Y96 phosphorylation: QDHSHLLySTIPRMQ | function: intracellular localization | note: Y228 and Y96 basolateral localization,  T310 was both apically and basoleterally localized | PMID 26302406
- Y228 phosphorylation: YPGGSDNyGSLSRVT | function: intracellular localization | process: cell adhesion, induced | PMID 25386896; 26302406
- S252 phosphorylation: MEGYRAPsRQDVYGP | process: carcinogenesis, induced; cell motility, induced; cell adhesion, inhibited | PMID 32589661
- S268 phosphorylation: PQVRVGGsSVDLHRF | function: molecular association, regulation | process: signaling pathway regulation | protein binding: Kaiso (induced); CDH1 (disrupted) | note: prevents Kaiso binding to Tcf-4 and B-catenin, induces Kaiso binding to CDKN2A promoter, inhibiting CDKN2A gene expression | PMID 21670201
- S269 phosphorylation: QVRVGGSsVDLHRFH | function: activity, induced; protein stabilization; molecular association, regulation | process: endocytosis, induced; transcription, induced | protein binding: CDH2 (disrupted); LRP5 (disrupted); LRP6 (disrupted) | note: GSK3, Axin, Dvl-2 internalization induced, stabilization and transcriptional activity of CTNNB1 induced | PMID 24412065
- S288 phosphorylation: GLEDDQRsMGYDDLD | process: carcinogenesis, induced; cell motility, induced; cell adhesion, inhibited | PMID 32589661
- T308 phosphorylation: DYGTARRtGTPSDPR | function: molecular association, regulation | protein binding: SMURF1 (induced) | PMID 32010791
- T310 phosphorylation: GTARRTGtPSDPRRR | function: molecular association, regulation; intracellular localization | process: carcinogenesis, induced; cell motility, induced; cell adhesion, inhibited | protein binding: SMURF1 (induced); CDH1 (disrupted) | PMID 26302406; 30808747; 32010791; 32589661
- S312 phosphorylation: ARRTGTPsDPRRRLR | process: carcinogenesis, induced; cell motility, induced; cell adhesion, inhibited | PMID 32589661
- Y335 phosphorylation: EVPSDQYyWAPLAQH | function: molecular association, regulation; intracellular localization | protein binding: CDH1 (disrupted) | PMID 35030104
- K547 ubiquitylation: ERSEARRkLRECDGL | process: cell motility, induced; cytoskeletal reorganization | note: inhibits Rac1 activation | PMID 29078376
- S879 phosphorylation: LIDRNQKsDKKPDRE | function: molecular association, regulation; intracellular localization | process: cell motility, induced | protein binding: CDH5 (disrupted) | note: melanoma TEM ; increases vascular permeability | PMID 22798526; 26504080
- T906 phosphorylation: SLDNNYStPNERGDH | function: molecular association, regulation; ubiquitination | process: carcinogenesis, induced; cytoskeletal reorganization | protein binding: SMURF1 (induced) | note: facilitates adherens junction dissociation | PMID 32010791
- T916 phosphorylation: ERGDHNRtLDRSGDL | process: carcinogenesis, induced; cell motility, induced; cell adhesion, inhibited | PMID 32589661
